Organism: Homo sapiens

## Associated metabolites
Thiamine

## References
PMID 10391222

Protein: Solute carrier family 19 thiamine transporter member 2 (gene SLC19A2, UniProt B0FBR7, HMDBP10780, locus 1q23.3)